# Stmn2 (stathmin-like 2)

Organism: Mus musculus
Source: PhosphoSitePlus regulatory sites

Modified sites with a known effect (2):
- S62 phosphorylation: ELILKPPsPISEAPR | domain Stathmin | function: protein degradation | process: cell motility, altered; cytoskeletal reorganization | note: Phosphorylated SCG10 accumulates in THC-treated neurons after proteasomal inhibition.; phospho-mimetic S62D/S73D mutant stabilizes microtubules | PMID 21297631; 24469251
- S73 phosphorylation: EAPRTLAsPKKKDLS | domain Stathmin | function: protein degradation; activity, inhibited | process: cell motility, altered; cytoskeletal reorganization | note: Phosphorylated SCG10 accumulates in THC-treated neurons after proteasomal inhibition.; phospho-mimetic S62D/S73D mutant stabilizes microtubules; inhibits microtubule depolymerization activity of STMN2 (SCG10). | PMID 16618812; 21297631; 24469251

Protein type: Cytoskeletal
UniProt: P55821
